Pathway figure: Targeting complement C3 with Tan I decreases microglia-mediated synaptic engulfment to exert antidepressant effects
Paper: Targeting complement C3 with Tanshinone I decreases microglia-mediated synaptic engulfment to exert antidepressant effects. Huaqing Lai, et al. Theranostics. 2025;15(16). PMC12374583, F10
Candidate Homo sapiens genes, from OCR of the figure and alias matching: C3, TST, FST, CD68, STAT3, SYP
Candidate Mus musculus genes, from OCR of the figure and alias matching: C3, Il1, Spt, Tst, Fst, Cd68, oe, Stat3, Syp, pl, Ad

Caption: Targeting complement C3 with Tan I decreases microglia-mediated synaptic engulfment to exert antidepressant effects. Tan I acts as a potent natural C3 modulator that binds directly to C3, blocks the C3-CR3 axis and downstream STAT3 signaling pathway, inhibits microglia-mediated synaptic engulfment, and improves fMRI-based network changes, which in turn exert antidepressant effects
